Caption: Summary of antillatoxin-induced neurite outgrowth and signaling pathways involved downstream of voltage-gated sodium channels. Antillatoxin (ATX) acts as a voltage-gated sodium channel (VGSC) activator. Antillatoxin actions increase Ca2+ influx through NMDARs leading to release of BDNF from secretory vesicles. The released BDNF binds to its receptor TrkB and initiates the downstream signaling events causing activation of PI3K, Akt, and mTOR leading to increased neurite outgrowth. NMDAR (N-methyl-d-aspartate receptor), PI3K (phosphoinositide 3-kinase), Akt (protein kinase B), mTOR (mammalian target of rapamycin), BDNF (brain-derived neurotrophic factor).
Paper: Antillatoxin-Stimulated Neurite Outgrowth Involves the Brain-Derived Neurotrophic Factor (BDNF) - Tropomyosin Related Kinase B (TrkB) Signaling Pathway. Suneet Mehrotra, et al. J Nat Prod. ;85(3):562-571. PMC9245549, F7
Pathway figure: Antillatoxin-Stimulated Neurite Outgrowth Involves the Brain-Derived Neurotrophic Factor (BDNF) - Tropomyosin Related Kinase B (TrkB) Signaling Pathway
